Ccl9 (MGI:MGI:104533)
GO-CAM causal activity model. Organism: Mus musculus.

Annotated activities:
- Ccl9 acts causally upstream of or within negative regulation of myoblast differentiation [mutant phenotype: PMID 23844157]